Novel Insights into Pathophysiology of Orbital Inflammatory Diseases and Progression to Orbital Lymphoma by Pathway Enrichment Analysis
PMC9605068
